Pathway figure: Avoidance of toxic IC accumulation is a phenotype favored by selection to drive gene clustering in fungi
Paper: Physical linkage of metabolic genes in fungi is an adaptation against the accumulation of toxic intermediate compounds. Kriston L. McGary, et al. Proc Natl Acad Sci U S A. 2013 Jul 9;110(28):11481-11486. PMC3710872, F1
Text mining of the figure suggests these Homo sapiens genes: LGALS1, CLC, LGALS7, LGALS7B, EIF3M, HMGB1, HMGB1P5, POLR3A, DHH, FCRL3

Caption: Avoidance of toxic IC accumulation is a phenotype favored by selection to drive gene clustering in fungi. Several human genes that, when disrupted, lead to inborn errors of metabolism have fungal orthologs that are clustered. For example, galactosemia arises when any one of three enzymatic steps in the galactose pathway is disrupted (A). Type 1 galactosemia, the most severe form, leads to accumulation of galactose-1-phosphate, a toxic inhibitor of glycolysis. In many fungi, this pathway is clustered. Similarly, tyrosinemia arises when any one of three different genes in the tyrosine catabolic pathway is disrupted, with symptoms that vary in severity according to the properties of the accumulating IC (B). Tyrosinemia type I, the most damaging form that frequently leads to hepatic cancer, stems from loss of the final step in the pathway, leading to accumulation of fumarylacetoacetate, a mutagenizing and alkylating IC. In many fungi, the genes participating in this pathway are also clustered. Our hypothesis (C) is that natural selection against the accumulation of toxic ICs results in the clustering of the genes that handle them. We tested this hypothesis on the simplest type of gene cluster, gene pairs that are neighbors in the metabolic network, i.e., share an IC, and that are also immediately adjacent neighbors on the chromosome, which we refer to as DNGPs. Topologically, the two genes composing a DNGP can have four possible orientations relative to each other on the chromosome (D): one divergent orientation, one convergent orientation, and two different colinear orientations depending on gene order.
